# Succinyl-CoA ligase [ADP-forming] subunit alpha (sucD, PA1589); also called Succinyl-CoA synthetase subunit alpha, SCS-alpha

Organism: Pseudomonas aeruginosa PAO1
General function: Involved in catalytic activity
Specific function: ATP + succinate + CoA = ADP + phosphate + succinyl-CoA

## Reactions
Succinyl-CoA + Adenosine diphosphate + Phosphate + ADP => Adenosine triphosphate + Coenzyme A + Succinic acid

## Pathways
C5-Branched dibasic acid metabolism (pae00660); Citrate cycle (TCA cycle) (pae00020); Metabolic pathways (pae01100); Microbial metabolism in diverse environments (pae01120); Propanoate metabolism (pae00640); Reductive carboxylate cycle (CO2 fixation) (pae00720)

## Metabolites
Adenosine triphosphate; ADP; Coenzyme A; Inorganic phosphate; Itaconic acid; Phosphate; Succinic acid; Succinyl-CoA

## Gene Ontology
Function: ATP citrate synthase activity; binding; catalytic activity; CoA-ligase activity; ligase activity; ligase activity, forming carbon-sulfur bonds; succinate-CoA ligase (ADP-forming) activity; succinate-CoA ligase activity; transferase activity; transferase activity, transferring acyl groups; transferase activity, transferring acyl groups, acyl groups converted into alkyl on transfer
Process: metabolic process